EC 1.14.15.16, vitamin D3 24-hydroxylase (SABIO-RK enzyme)
Other names: CYP24A1; CYP79B3; calcitriol,NADPH:oxygen oxidoreductase (24-hydroxylating)
Class: Oxidoreductases > Acting on paired donors with incorporation of molecular oxygen > With a reduced iron-sulfur protein as one donor, and incorporation of one atom of oxygen

Reactions measured:
- H+ + NADPH + O2 + Calcidiol <-> H2O + NADP+ + Secalciferol
- H+ + NADPH + O2 + Calcitriol <-> H2O + NADP+ + Calcitetrol